Ribose-5-phosphate isomerase A (rpiA, UniProt A6UYD2)

Organism: Pseudomonas paraeruginosa PA7
EC: 5.3.1.6
Copies in the complex: 2

Function:
Catalyzes the reversible conversion of ribose-5-phosphate to ribulose 5-phosphate.